A drug group

Class
- Neuropsychiatric agent
- DG01478  Dopamine antagonist

This drug group is Dopamine D1-receptor antagonist.
KEGG drug group DG01473

Members
- Flupentixol
- D01044  Flupentixol (INN)
- D02236  Flupentixol dihydrochloride (JAN)
- D07976  Flupentixol decanoate
- Tiotixene
- D00374  Thiothixene (USP); Tiotixene (JAN)  <US>
- D02612  Thiothixene hydrochloride (USP)
- Zuclopenthixol
- D03556  Zuclopenthixol (INN)
- D08691  Zuclopenthixol acetate
- D08692  Zuclopenthixol decanoate
- D08693  Zuclopenthixol dihydrochloride
- D02613  Clopenthixol (USAN)
- D02641  Butaclamol hydrochloride (USAN)
- D02676  Oxiperomide (USAN/INN)
- D03937  Ecopipam hydrochloride (USAN)
